Terpenoid biosynthesis in Zea mays (Maize)

Class: Secondary metabolite biosynthesis

Member: Dimethylnonatriene synthase, gene CYP92C5, UniProt A0A1D6HSP4, EC 1.14.14.59, 1.14.14.58
  (6E,10E)-geranyllinalool + reduced [NADPH--hemoprotein reductase] + O2 => (3E,7E)-4,8,12-trimethyltrideca 1,3,7,11-tetraene + but-3-en-2-one + oxidized [NADPH--hemoprotein reductase] + 2 H2O + H(+) [RHEA:13545] PMID:27662898
  (3S,6E)-nerolidol + reduced [NADPH--hemoprotein reductase] + O2 => (3E)-4,8-dimethylnona-1,3,7-triene + but-3-en-2-one + oxidized [NADPH--hemoprotein reductase] + 2 H2O + H(+) [RHEA:55424] PMID:27662898
  Cofactors: heme
  Location: Membrane; Single-pass membrane protein
  Evidence for the pathway: curator inference (PMID:30187155)
Member: Trimethyltridecatetraene synthase, gene CYP92C6, UniProt A0A1D6F9Y9, EC 1.14.14.58
  (6E,10E)-geranyllinalool + reduced [NADPH--hemoprotein reductase] + O2 => (3E,7E)-4,8,12-trimethyltrideca 1,3,7,11-tetraene + but-3-en-2-one + oxidized [NADPH--hemoprotein reductase] + 2 H2O + H(+) [RHEA:13545] PMID:27662898
  Cofactors: heme
  Location: Membrane; Single-pass membrane protein
  Function: Component of the volatile terpenes biosynthesis pathways (PubMed:30187155). Converts mainly geranyllinalool to trimethyltridecatetraene (TMTT) (PubMed:27662898).
  Evidence for the pathway: curator inference (PMID:30187155)
Member: Eudesmanediol synthase, gene EDS, UniProt A0A1D6EFT8, EC 4.2.3.197
  (2E,6E)-farnesyl diphosphate + 2 H2O => 7-epi-ent-eudesmane-5,11-diol + diphosphate [RHEA:58164] PMID:29570233
  Cofactors: Mg(2+), Mn(2+)
  Location: Cytoplasm
  Evidence for the pathway: curator inference (PMID:30187155)
Member: Eudesmanediol synthase, gene EDS, UniProt A0A3L6G2C1, EC 4.2.3.197
  (2E,6E)-farnesyl diphosphate + 2 H2O => 7-epi-ent-eudesmane-5,11-diol + diphosphate [RHEA:58164]
  Cofactors: Mg(2+), Mn(2+)
  Location: Cytoplasm
  Function: Component of the volatile terpenes biosynthesis pathways (By similarity). Dihydroxylated sesquiterpenoid synthase that generates dually hydroxylated products directly from (E,E)-farnesyl diphosphate, primarily eudesmane-2,11-diol, along with two closely related structural isomers (By similarity).
  Evidence for the pathway: curator inference
Member: Acyclic sesquiterpene synthase, gene TPS1, UniProt Q84ZW8, EC 4.2.3.49, 4.2.3.26, 4.2.3.47, 4.2.3.19, 3.1.7.6, 3.1.7.11
  (2E,6E)-farnesyl diphosphate => (E)-beta-farnesene + diphosphate [RHEA:27425] PMID:12481088
  (2E,6E)-farnesyl diphosphate + H2O => (3R,6E)-nerolidol + diphosphate [RHEA:27534] PMID:12481088, PMID:26620527
  (2E,6E)-farnesyl diphosphate + H2O => (2E,6E)-farnesol + diphosphate [RHEA:27526] PMID:12481088
  (2E)-geranyl diphosphate + H2O => (2E)-geraniol + diphosphate [RHEA:32679] PMID:12481088
  (2E)-geranyl diphosphate + H2O => (R)-linalool + diphosphate [RHEA:15809] PMID:12481088
  ent-copalyl diphosphate => ent-kaur-16-ene + diphosphate [RHEA:22220] PMID:26620527
  Cofactors: Mg(2+), Mn(2+)
  Location: Cytoplasm. Plastid, chloroplast
  Evidence for the pathway: curator inference (PMID:30187155)
Member: (E)-beta-farnesene synthase, gene TPS10, UniProt Q2NM15, EC 4.2.3.47, 4.2.3.77, 4.2.3.81, 4.2.3.133, 4.2.3.125, 4.2.3.55, 4.2.3.57, 4.2.3.-, 4.2.3.123, 4.2.3.65
  (2E,6E)-farnesyl diphosphate => (E)-beta-farnesene + diphosphate [RHEA:27425] PMID:16418295, PMID:19646721, PMID:21607717
  (2E,6E)-farnesyl diphosphate => alpha-copaene + diphosphate [RHEA:33991] PMID:16418295
  (2E,6E)-farnesyl diphosphate => (1S,5S,6R)-alpha-bergamotene + diphosphate [RHEA:31427] PMID:16418295, PMID:19646721, PMID:21607717
  (2E,6E)-farnesyl diphosphate => (-)-(E)-beta-caryophyllene + diphosphate [RHEA:28294] PMID:16418295
  (2E,6E)-farnesyl diphosphate => delta-cadinene + diphosphate [RHEA:56556] PMID:16418295
  (2E,6E)-farnesyl diphosphate => (+)-germacrene D + diphosphate [RHEA:30427] PMID:16418295
  (2E,6E)-farnesyl diphosphate => alpha-zingiberene + diphosphate [RHEA:28643] PMID:16418295, PMID:19646721
  (2E,6E)-farnesyl diphosphate => alpha-muurolene + diphosphate [RHEA:33103] PMID:16418295
  (2E,6E)-farnesyl diphosphate => (S)-beta-bisabolene + diphosphate [RHEA:28266] PMID:16418295, PMID:19646721
  (2E,6E)-farnesyl diphosphate => beta-sesquiphellandrene + diphosphate [RHEA:32699] PMID:16418295, PMID:19646721
  (2E,6E)-farnesyl diphosphate => sesquisabinene A + diphosphate [RHEA:60020] PMID:16418295, PMID:19646721
  Cofactors: Mg(2+), Mn(2+)
  Location: Cytoplasm
  Evidence for the pathway: experimental (PMID:16418295, PMID:19646721, PMID:21607717, PMID:30187155)
Member: (S)-beta-macrocarpene synthase, gene TPS11, UniProt Q1EG72, EC 5.5.1.17, 4.2.3.113, 4.2.3.55, 4.2.3.15, 4.2.3.16, 4.2.3.25
  (S)-beta-bisabolene => (S)-beta-macrocarpene [RHEA:28282] PMID:18524777
  (2E,6E)-farnesyl diphosphate => (S)-beta-bisabolene + diphosphate [RHEA:28266] PMID:18524777
  (2E)-geranyl diphosphate => (4S)-limonene + diphosphate [RHEA:12869] PMID:18524777
  (2E)-geranyl diphosphate => beta-myrcene + diphosphate [RHEA:16965] PMID:18524777
  (2E)-geranyl diphosphate => terpinolene + diphosphate [RHEA:25500] PMID:18524777
  (2E)-geranyl diphosphate + H2O => (S)-linalool + diphosphate [RHEA:24116] PMID:18524777
  Cofactors: Mg(2+), Mn(2+)
  Location: Cytoplasm
  Function: Involved in the biosynthesis of the bicyclic sesquiterpene (S)-beta-macrocarpene. Can use both geranyl diphosphate and farnesyl diphosphate as substrate, but not geranylgeranyl diphosphate. Produces mainly (S)-beta-macrocarpene, but also smaller amounts of beta-bisabolene and (E)-beta-farnesene when used with farnesyl diphosphate as substrate. In the presence of geranyl diphosphate, produces the acyclic monoterpenes beta-myrcene and linalool along with minor amounts of the cyclic compounds limonene, alpha-thujene, sabinene and alpha-terpinolene. May be involved in plant defense.
  Evidence for the pathway: curator inference (PMID:30187155)
Member: Terpene synthase 2, chloroplastic, gene TPS2, UniProt Q29VN2, EC 4.2.3.48, 4.2.3.144, 4.2.3.25
  (2E,6E)-farnesyl diphosphate + H2O => (3S,6E)-nerolidol + diphosphate [RHEA:27530] PMID:27662898
  (2E,6E,10E)-geranylgeranyl diphosphate + H2O => (6E,10E)-geranyllinalool + diphosphate [RHEA:38155] PMID:27662898
  (2E)-geranyl diphosphate + H2O => (S)-linalool + diphosphate [RHEA:24116] PMID:27662898
  Cofactors: Mg(2+)
  Location: Plastid, chloroplast
  Function: Involved in sesquiterpene (C15), diterpene (C20) and monoterpene (C10) biosynthesis. Has sesquiterpene synthase activity, converting farnesyl diphosphate to nerolidol, the precursor of the volatile C11-homoterpene (E)-3,8-dimethyl-1,4,7-nonatriene (DMNT). Has diterpene synthase activity, converting geranylgeranyl diphosphate to (E,E)-geranyllinalool, the precursor of the volatile C16-homoterpene (E,E)-4,8,12-trimethyltrideca 1,3,7,11-tetraene (TMTT). Has monoterpene synthase activity, converting geranyl diphosphate into linalool. Forms only the S-isomers of the three tertiary terpene alcohols.
  Evidence for the pathway: curator inference (PMID:27662898, PMID:30187155)
Member: Beta-selinene synthase, gene TPS21, UniProt A0A291LSD6, EC 4.2.3.66
  (2E,6E)-farnesyl diphosphate => (+)-beta-selinene + diphosphate [RHEA:29483] PMID:28931629
  Cofactors: Mg(2+), Mn(2+)
  Location: Cytoplasm
  Evidence for the pathway: by similarity
Member: (E)-beta-caryophyllene synthase, gene TPS23, UniProt B2C4D0, EC 4.2.3.57
  (2E,6E)-farnesyl diphosphate => (-)-(E)-beta-caryophyllene + diphosphate [RHEA:28294] PMID:18296628
  Cofactors: Mg(2+), Mn(2+)
  Location: Cytoplasm
  Function: Component of the volatile terpenes biosynthesis pathways (PubMed:30187155). Sesquiterpene synthase that converts farnesyl diphosphate to (E)-beta-caryophyllene (PubMed:18296628). Involved in indirect defense by producing volatile signals that attract natural enemies of leaf herbivores such as Chilo partellus and root herbivores like the western corn rootworm (WCR, Diabrotica virgifera) and fall armyworm (Spodoptera littoralis and Spodoptera frugiperda) (PubMed:18296628, PubMed:28428873, PubMed:29151152). Deters leaf herbivores by triggering (E)-beta-caryophyllene production upon insect (stemborer C.partellus) egg deposition; (E)-beta-caryophyllene attracts the parasitic wasp Cotesia sesamiae which lays eggs on the larvae of C.partellus, which is ultimately fatal (PubMed:28428873).
  Evidence for the pathway: by similarity
Member: (E)-beta-caryophyllene synthase, gene TPS23, UniProt A0A3L6G998, EC 4.2.3.57
  (2E,6E)-farnesyl diphosphate => (-)-(E)-beta-caryophyllene + diphosphate [RHEA:28294]
  Cofactors: Mg(2+), Mn(2+)
  Location: Cytoplasm
  Function: Component of the volatile terpenes biosynthesis pathways (Probable). Sesquiterpene synthase that converts farnesyl diphosphate to (E)-beta-caryophyllene (By similarity). Involved in indirect defense by producing volatile signals attracting natural enemies of herbivores (By similarity).
  Evidence for the pathway: by similarity
Member: Alpha-terpineol synthase, chloroplastic, gene TPS26, UniProt A0A1D6LTV0, EC 4.2.3.111, 4.2.3.-, 4.2.3.113, 4.2.3.15, 4.2.3.114, 4.2.3.16
  (2E)-geranyl diphosphate + H2O => (S)-alpha-terpineol + diphosphate [RHEA:32551] PMID:18218975
  (2E)-geranyl diphosphate => (4S)-limonene + diphosphate [RHEA:12869] PMID:18218975
  (2E)-geranyl diphosphate => gamma-terpinene + diphosphate [RHEA:32559] PMID:18218975
  (2E)-geranyl diphosphate => beta-myrcene + diphosphate [RHEA:16965] PMID:18218975
  (2E)-geranyl diphosphate => terpinolene + diphosphate [RHEA:25500] PMID:18218975
  (2E)-geranyl diphosphate + H2O => 4-terpineol + diphosphate [RHEA:60028] PMID:18218975
  Cofactors: Mg(2+), Mn(2+)
  Location: Plastid, chloroplast
  Function: Component of the volatile terpenes biosynthesis pathways (PubMed:30187155). Mediates the synthesis of a blend of monoterpenes. Converts mainly geranyl diphosphate to alpha-terpineol. Also triggers the biosynthesis of minor monoterpenes including limonene, gamma-terpinene, beta-myrcene, terpinolene and 4-terpineol (PubMed:18218975).
  Evidence for the pathway: curator inference (PMID:30187155)
Member: Probable terpene synthase 3, chloroplastic, gene TPS3, UniProt Q29VN1, EC 4.2.3.-
  Cofactors: Mg(2+)
  Location: Plastid, chloroplast
  Function: Probable terpene synthase.
  Evidence for the pathway: curator inference (PMID:30187155)
Member: 7-epi-sesquithujene synthase, gene TPS4, UniProt Q6JD73, EC 4.2.3.101, 4.2.3.81, 4.2.3.55, 4.2.3.-, 4.2.3.47, 4.2.3.94
  (2E,6E)-farnesyl diphosphate => 7-epi-sesquithujene + diphosphate [RHEA:31995] PMID:15075399, PMID:25940560
  (2E,6E)-farnesyl diphosphate => (1S,5S,6R)-alpha-bergamotene + diphosphate [RHEA:31427] PMID:15075399, PMID:25940560
  (2E,6E)-farnesyl diphosphate => (E)-beta-farnesene + diphosphate [RHEA:27425] PMID:15075399, PMID:25940560
  (2E,6E)-farnesyl diphosphate => (S)-beta-bisabolene + diphosphate [RHEA:28266] PMID:15075399, PMID:25940560
  (2Z,6E)-farnesyl diphosphate => (-)-beta-curcumene + diphosphate [RHEA:31419] PMID:15075399, PMID:25940560
  (2E,6E)-farnesyl diphosphate => gamma-curcumene + diphosphate [RHEA:32031] PMID:15075399, PMID:25940560
  (2E,6E)-farnesyl diphosphate => sesquisabinene A + diphosphate [RHEA:60020] PMID:15075399, PMID:25940560
  Cofactors: Mg(2+), Mn(2+)
  Location: Cytoplasm
  Function: Sesquiterpene synthase involved in the production after herbivore attack of a blend of volatiles that attracts natural enemies of herbivores. Converts farnesyl diphosphate to (S)-beta-bisabolene and 7-epi-sesquithujene, along with a mixture of more than 20 other minor sesquiterpene olefins. Can also act in vitro as a monoterpene synthase, converting geranyl diphosphate to (S)-(-)-limonene, beta-myrcene and 11 other monoterpenes.
  Evidence for the pathway: curator inference (PMID:30187155)
Member: Inactive 7-epi-sesquithujene synthase, gene TPS4, UniProt Q6JD71
  Cofactors: Mg(2+), Mn(2+)
  Location: Cytoplasm
  Function: Non-functional sesquiterpene synthase due to a frameshift removing part of the catalytic site.
  Evidence for the pathway: curator inference (PMID:30187155)
Member: Inactive sesquithujene synthase, gene TPS5, UniProt Q6JD72
  Cofactors: Mg(2+), Mn(2+)
  Location: Cytoplasm
  Function: Non-functional sesquiterpene synthase having less than 1% of the activity found in cv. Delprim.
  Evidence for the pathway: curator inference (PMID:30187155)
Member: Sesquithujene synthase A, gene TPS5A, UniProt Q6JD70, EC 4.2.3.102, 4.2.3.55, 4.2.3.54, 4.2.3.-, 4.2.3.47, 4.2.3.94
  (2E,6E)-farnesyl diphosphate => sesquithujene + diphosphate [RHEA:31991] PMID:15075399, PMID:21607717, PMID:25940560
  (2Z,6Z)-farnesyl diphosphate => (1S,5S,6S)-alpha-bergamotene + diphosphate [RHEA:30471] PMID:15075399, PMID:25940560
  (2E,6E)-farnesyl diphosphate => (E)-beta-farnesene + diphosphate [RHEA:27425] PMID:15075399, PMID:25940560
  (2E,6E)-farnesyl diphosphate => (S)-beta-bisabolene + diphosphate [RHEA:28266] PMID:15075399, PMID:21607717, PMID:25940560
  (2Z,6E)-farnesyl diphosphate => (-)-beta-curcumene + diphosphate [RHEA:31419] PMID:15075399, PMID:25940560
  (2E,6E)-farnesyl diphosphate => gamma-curcumene + diphosphate [RHEA:32031] PMID:15075399, PMID:25940560
  (2E,6E)-farnesyl diphosphate => sesquisabinene B + diphosphate [RHEA:60016] PMID:15075399, PMID:25940560
  Cofactors: Mg(2+), Mn(2+)
  Location: Cytoplasm
  Evidence for the pathway: curator inference (PMID:30187155)
Member: Inactive sesquithujene synthase B, gene TPS5B, UniProt Q6JD69
  Cofactors: Mg(2+), Mn(2+)
  Location: Cytoplasm
  Function: Non-functional sesquiterpene synthase having less than 1% of the activity found in TPS5A.
  Evidence for the pathway: curator inference (PMID:30187155)
Member: (S)-beta-macrocarpene synthase, gene TPS6, UniProt Q5GJ60, EC 5.5.1.17, 4.2.3.113, 4.2.3.55, 4.2.3.15, 4.2.3.16, 4.2.3.25
  (S)-beta-bisabolene => (S)-beta-macrocarpene [RHEA:28282] PMID:18524777
  (2E,6E)-farnesyl diphosphate => (S)-beta-bisabolene + diphosphate [RHEA:28266] PMID:18524777
  (2E)-geranyl diphosphate => (4S)-limonene + diphosphate [RHEA:12869] PMID:18524777
  (2E)-geranyl diphosphate => beta-myrcene + diphosphate [RHEA:16965] PMID:18524777
  (2E)-geranyl diphosphate => terpinolene + diphosphate [RHEA:25500] PMID:18524777
  (2E)-geranyl diphosphate + H2O => (S)-linalool + diphosphate [RHEA:24116] PMID:18524777
  Cofactors: Mg(2+), Mn(2+)
  Location: Cytoplasm
  Evidence for the pathway: curator inference (PMID:30187155)
Member: Tau-cadinol synthase, gene TPS7, UniProt Q5GJ59, EC 4.2.3.173
  (2E,6E)-farnesyl diphosphate + H2O => tau-cadinol + diphosphate [RHEA:54052] PMID:27421723
  Cofactors: Mg(2+), Mn(2+)
  Location: Cytoplasm
  Function: Sesquiterpene synthase that catalyzes the formation of a blend of sesquiterpenes and sesquiterpenoid alcohols (PubMed:27421723). Converts farnesyl diphosphate to tau-cadinol (PubMed:27421723).
  Evidence for the pathway: curator inference (PMID:30187155)
Member: Alpha-copaene synthase, gene TPS8, UniProt Q29VN3, EC 4.2.3.133, 4.2.3.77, 4.2.3.57, 4.2.3.-
  (2E,6E)-farnesyl diphosphate => alpha-copaene + diphosphate [RHEA:33991] PMID:21607717
  (2E,6E)-farnesyl diphosphate => (+)-germacrene D + diphosphate [RHEA:30427] PMID:21607717
  (2E,6E)-farnesyl diphosphate => (-)-(E)-beta-caryophyllene + diphosphate [RHEA:28294] PMID:21607717
  (2E,6E)-farnesyl diphosphate => delta-cadinene + diphosphate [RHEA:56556] PMID:21607717
  Cofactors: Mg(2+), Mn(2+)
  Location: Cytoplasm
  Function: Converts farnesyl diphosphate to the bicyclic olefins alpha-copaene, (E)-beta-caryophyllene, and to the macrocyclic sesquiterpene germacrene D (PubMed:21607717). Also mediates the biosynthesis of minor sesquiterpene hydrocarbons including delta-cadinene (PubMed:21607717). Involved in indirect defense by producing volatile signals attracting natural enemies of herbivores (PubMed:21607717).
  Evidence for the pathway: experimental (PMID:21607717, PMID:30187155)
